Pathway figure: Ferroptosis modulation in tumor
Paper: Targeting ferroptosis for cancer therapy: exploring novel strategies from its mechanisms and role in cancers. Minlin Jiang, et al. Transl Lung Cancer Res. 2020 Aug;9(4):1569-1584. PMC7481593, F2
Automatic matches of the figure's words to Homo sapiens gene names (unchecked): KEAP1, IREB2, MT1G, FTH1, PHKG2, CISD1, GPX4, SLC3A2, SLC7A11

Caption: Ferroptosis modulation in tumor. Small molecules such as erastin, sorafenib, glutamate, and sulfasalazine induce ferroptosis by inhibiting system Xc- and impeding cysteine uptake, which could result in a subsequent decline of glutathione and a decrease of cells’ anti-oxidative ability. mucin 1 C-terminal (MUC1-C) binds with CD44v to promote stability of the system Xc−. The cysteine level can also be supplemented by cellular methionine via the sulphur-transfer pathways. GPX4 can prevent ferroptosis by suppressing cellular lipid peroxides and the mevalonate (MVA) pathway is crucial for its maturation and the products of it (IPP and CoQ10) can promote synthesis of GPX4. Treatment FIN56 modulates squalene synthase (SQS) to reduce CoQ10. Ferroptosis inducer RSL3 can suppress GPX4 directly to regulate ferroptosis. The p62-Keap1-Nuclear factor (erythroid-derived 2)-like 2 (Nrf2) pathway is able to regulate Nrf2-targeted genes such as heme oxygenase-1 (HO-1), ferritin heavy chain 1 (FTH1), and NAD(P)H: quinone oxidoreductase 1 (NQO1) against ferroptosis. CISD1, PHKG2, and IREB2 are important in regulating iron metabolism and ferroptosis. Ironchelators can inhibit ferroptosis. The HSPB1 also impedes ferroptosis by inhibiting increase of intracellular iron. In addition, p53 also regulate ferroptosis through inhibiting SLC7A11 and promoting lipid peroxides production. BSO, buthionine sulfoximine; FTH1, ferritin heavy chain 1; HSP, heat-shock protein; HO-1, heme oxygenase-1; MUC1-C, mucin 1 C-terminal; MVA, mevalonate; NQO1, NAD(P)H: quinone oxidoreductase 1; Nrf2, nuclear factor (erythroid-derived 2)-like 2; SQS, squalene synthase.
